Organism: Escherichia coli K-12 MG1655
Source: EcoCyc 27.1

Reactions in order:
1. thiosulfate + hydrogen cyanide => thiocyanate + sulfite + 2 H+ (EC 2.8.1.1; location: periplasmic space (sensu Gram-negative Bacteria), cytosol)
   enzyme: thiosulfate sulfurtransferase, encoded by glpE (b3425); Km thiosulfate 78000 µM, hydrogen cyanide 17000 µM; kcat thiosulfate 230 /s; evidence: experimental, PMID 10735872, 28756590. Note: The enzyme shows substrate inhibition by thiosulfate at low concentrations of cyanate [PMID 10735872].
   enzyme: thiosulfate sulfurtransferase, encoded by pspE (b1308); inhibited by sulfate, acetate, sulfite, phosphate; Km thiosulfate 4600 µM, thiosulfate 5000 µM, hydrogen cyanide 24000 µM; kcat thiosulfate 260 /s, thiosulfate 64 /s; evidence: experimental, PMID 3553189, 11997041, 19088907. Note: The enzyme also possesses very low mercaptopyruvate sulfurtransferase activity [PMID 19088907].
   enzyme: thiosulfate-sulfurtransferase, encoded by ygaP (b2668); evidence: experimental, PMID 24958726
   enzyme: thiosulfate sulfurtransferase, encoded by sseA (b2521); Km thiosulfate 256 µM; kcat thiosulfate 3.5 /s; evidence: experimental, PMID 11445076

Genes (4): glpE, pspE, ygaP, sseA

Pathway name: thiosulfate disproportionation IV (rhodanese)

Identifier: PWY-5350
Pathway class: Thiosulfate Disproportionation

Summary:
General Background

The inorganic sulfur compound thiosulfate contains two sulfur atoms: a sulfone-sulfur (oxidation state +V), and a sulfane-sulfur (oxidation state -I). At low pH, thiosulfate decomposes spontaneously to sulfite and elemental sulfur [PMID 4552952]. At neutral pH, the compound is relatively stable, but several types of bacteria can catalyze its disproportionation in a process in which thiosulfate serves as both an electron donor and an electron acceptor.

Several types of enzymes have been described that are able to catalyze the disproportionation of thiosulfate. These enzymes have been differentiated based on the nature of the electron donor: some enzymes require thiols for this purpose, others utilize organic electron donors such as pyruvate, as well as molecular hydrogen in the presence of a hydrogenase, and some enzymes have only been active in vitro when coupled to cyanide. These three classes of enzymes are described in the MetaCyc pathways thiosulfate disproportionation I (thiol-dependent), thiosulfate disproportionation II (cytochrome) and this pathway, respectively.

About This Pathway

Thiosulfate sulfurtransferase is more often referred to by the name rhodanese, from the German word for thiocyanate, "rhodanid". The enzyme catalyzes the transfer of a sulfur atom from suitable sulfur donors to nucleophilic sulfur acceptors. The original description of rhodanese, purified from bovine mitochondria, used thiosulfate and cyanide for this purpose. Rhodanese is a widespread enzyme, and has been detected in many major phyla, both prokaryotic and eukaryotic [PMID 6357923]. Despite its ubiquity, the physiological role of rhodanese has not yet been established unambiguously. It has been suggested that rhodanese is involved in detoxification of cyanide in both mammals [PMID 3073057, 10762072] and bacteria [PMID 18685272]. It has also been proposed that rhodanese, using the dithiol dihydrolipoate as the sulfur acceptor, may act as a sulfur insertase involved in the formation of prosthetic groups in iron-sulfur proteins, such as ferredoxin [PMID 6430704, 2983992].

Rhodanese performs the reaction by a double displacement formal mechanism. The crystal structure of rhodanese from Azotobacter vinelandii has been determined at 1.8 Å, and the study revealed that the active form of the enzyme is a persulfide, where a sulfur is attached to the active cysteine residue [PMID 10788330]. Unlike the enzyme thiosulfate—thiol sulfurtransferase, which catalyzes a similar reaction in which thiosulfate is disproportionated into sulfite and hydrogen sulfide, monothiols such as glutathione are poor substrates for rhodanese [PMID 14086740, 5333153, 10735872].

The distinction between thiosulfate reductase and rhodanese is not always straightforward. For example, Aird et al purified an enzyme from Acinetobacter calcoaceticus that could catalyze either reaction under different conditions [PMID 3480285].
